MNXR154521: reaction in the MetaNetX namespace

Reaction: UDP-N-acetylmuramoyl-L-alanyl-D-glutamyl-meso-2,6-diaminopimelyl-D-alanyl-D-alanine (MNXM1094413) + ADP (MNXM40333) + phosphate (MNXM9) = D-alanyl-D-alanine (MNXM1364010) + UDP-N-acetyl-alpha-D-muramoyl-L-alanyl-gamma-D-glutamyl-meso-2,6-diaminopimelate (MNXM1446) + ATP (MNXM3)
Not balanced or not checked.
Compounds:
- UDP-N-acetylmuramoyl-L-alanyl-D-glutamyl-meso-2,6-diaminopimelyl-D-alanyl-D-alanine (MNXM1094413; biggM:udpamagdapaa)
- ADP (MNXM40333; chebi:456216), C10H12N5O10P2, charge -3, SMILES NC1=NC=NC2=C1N=CN2[C@@H]1O[C@H](COP(=O)([O-])OP(=O)([O-])[O-])[C@@H](O)[C@H]1O
- phosphate (MNXM9; chebi:43474), HO4P, charge -2, SMILES [H]OP(=O)([O-])[O-]
- D-alanyl-D-alanine (MNXM1364010; chebi:57822), C6H12N2O3, charge 0, SMILES C[C@@H]([NH3+])C(=O)N[C@H](C)C(=O)[O-]
- UDP-N-acetyl-alpha-D-muramoyl-L-alanyl-gamma-D-glutamyl-meso-2,6-diaminopimelate (MNXM1446; chebi:83905), C35H51N7O26P2, charge -4, SMILES CC(=O)N[C@H]1[C@@H](OP(=O)([O-])OP(=O)([O-])OC[C@H]2O[C@@H](N3C=CC(=O)NC3=O)[C@H](O)[C@@H]2O)O[C@H](CO)[C@@H](O)[C@@H]1O[C@H](C)C(=O)N[C@@H](C)C(=O)N[C@H](CCC(=O)N[C@@H](CCC[C@@H]([NH3+])C(=O)[O-])C(=O)[O-])C(=O)[O-]
- ATP (MNXM3; chebi:30616), C10H12N5O13P3, charge -4, SMILES NC1=NC=NC2=C1N=CN2[C@@H]1O[C@H](COP(=O)([O-])OP(=O)([O-])OP(=O)([O-])[O-])[C@@H](O)[C@H]1O

The same reaction in each source database:
- BiGG ALAALAP: ADP C10H12N5O10P2 + Phosphate + UDP-N-acetylmuramoyl-L-alanyl-D-glutamyl-meso-2,6-diaminopimelyl-D-alanyl-D-alanine = D-Alanyl-D-alanine + ATP C10H12N5O13P3 + 3 H+ + UDP-N-acetylmuramoyl-L-alanyl-D-gamma-glutamyl-meso-2,6-diaminopimelate
